Events in order:
1. Molecular initiating event: Activation, Glutamate-gated chloride channel [molecular level]
2. Key event: N/A, Ataxia, paralysis, or hyperactivity [organ level]
3. Key event: Increased, Chloride conductance [cellular level]
4. Key event: hyperpolarisation, neuron [cellular level]
5. Adverse outcome: Increased Mortality [population level]
6. Adverse outcome: Decreased, population 1 [population level]

Causal links:
- Activation, Glutamate-gated chloride channel -> Increased, Chloride conductance (adjacent)
- Increased Mortality -> Decreased, population 1 (adjacent)
- Increased, Chloride conductance -> hyperpolarisation, neuron (adjacent)
- N/A, Ataxia, paralysis, or hyperactivity -> Increased Mortality (non-adjacent)
- hyperpolarisation, neuron -> N/A, Ataxia, paralysis, or hyperactivity (non-adjacent)

Taxa (evidence): Bombus impatiens, chaetanaphothrips orchidii, Radopholus similis, Daphnia magna, Orius insidiosus, hymenoptera, Helicoverpa zea, lepidoptera, Liriomyza trifolii, orius isidiosus, Acyrthosiphon kondoi
Life stages: Birth to < 1 month (high), Juvenile (high), Adult, reproductively mature (high)
Sex: Male (high), Female (high)

Name: Glutamate-gated chloride channel activation leading to acute mortality
Adverse outcome pathway 113, AOP-Wiki. Short name: GluCl activation to mortality

Abstract:
This report describes a novel adverse outcome pathway (AOP) of activation of glutamate-gated chloride (GluCl) channels leading to acute mortality (AOPWiki, AOP113). Glutamate-gated chloride channels are a class of ligand-gated ion channels present in protostome invertebrate phyla. The macrocyclic lactone (ML) family of drugs (e.g. abermectin and ivermectin) target glutamate-gated chloride channels, activating them or potentiating their response to the endogenous agonist, glutamate. These drugs are widely used for the control of agricultural pests as well as medical and veterinary pathogens. Describing the mechanism of GluCl channel activation leading to acute mortality can facilitate understanding and environmental risk assessment of drugs that initiate this AOP. In this AOP, three proposed key events lead to two adverse outcomes of increased mortality and decreased population. The key events and key event relationships within the AOP are assessed for weight of evidence using evolved Bradford-Hill considerations. The overall confidence level of these events and relationships ranges from moderate to high, with few uncertainties and inconsistencies. The chemical applicability domain of the AOP mainly considers macrocyclic lactones as GluCl channel agonists. The biological domain of the AOP spans members of the protostome clade. The AOP described in this report is part of the larger AOP network connecting GluCl channel activation to death and is relevant and applicable to ecological risk assessments.

Background:
Glutamate-gated chloride (GluCl) channels are pentameric transmembrane chloride ion channels unique to invertebrates. They are a member of the Cys-loop ligand-gated ion channel superfamily that are gated by invertebrate neurotransmitters such as histamine, serotonin, dopamine, acetylcholine, and GABA (Wolstenholme, 2012). GluCl channels are key components of the invertebrate nervous system, inhibiting neuronal signal transmission upon activation by the endogenous neurotransmitter glutamate.
Glutamate-gated chloride channels are present in neurons and straited muscle tissue across protostome invertebrate phyla, including mollusks, flatworms, roundworms (nematodes), ticks, mites, insects, and crustaceans (Wolstenholme, 2012). Multiple protostome species are pathogenic or disease vectors in humans (e.g. river blindness and lymphatic filariasis), and are considered veterinary and agricultural pests (Degani-Katzav et al. 2016). The macrocyclic group of anthelmintics, insecticides, and acaricides (e.g. Ivermectin, Abamectin), target GluCls, activating them directly or potentiating their response to the endogenous agonist glutamate (Wolstenholme, 2012). The intensive usage of macrocyclic lactone drugs, ivermectin the most widely used, as well as the high acute toxicity of the drugs to invertebrates motivate the development of this AOP. This AOP describes the increase in individual mortality and population decline linked to the activation of the glutamate-gated chloride channel.

Development strategy:
The present AOP (Textbox 1 and Figure 2) links the activation of the glutamate-gated chloride channel (MIE, event 760), leading to increased mortality (adverse outcome, event 351) and decreased population (adverse outcome, event 765) via three key events, the increase in chloride conductance (KE1, event 761), hyperpolarization of the neuron (KE2, event 763), and ataxia, paralysis, or hyperactivity (KE3, event 764). The MIE constitutes the binding of an agonist to a receptor in the GluCl channel, leading to its activation. Upon binding and activation, the GluCl channel undergoes a conformational change, opening its internal pore to allow for increased flow of chloride ions into the cell, increasing chloride conductance, the first key event. The increase in chloride conductance depresses the membrane potential, causing hyperpolarization, the second key event, and preventing neuronal signal transmission. It is important to note that hyperpolarization is a standard though transient state of neurons. However, macrocyclic lactone compounds such as ivermectin trigger the MIE causing irreversible opening of the GluCl channels (Rohrer and Arena, 1995). This resultant permanent hyperpolarized neuronal state induces ataxia, the loss of controlled body movement, and paralysis, the loss of movement, which together comprises the third key event. Induced ataxia and paralysis in an individual indirectly lead to increased mortality, the first adverse outcome, through impairing its motility, ability to forage, and evade predators. Increased mortality directly leads to the second adverse outcome, population decline.

Regulatory relevance (Increased Mortality):
Increased mortality is one of the most common regulatory assessment endpoints, along with reduced growth and reduced reproduction.

Overall assessment:
Strong evidence exists for population decline in pest species (e.g., worms, ticks and mites) resulting from targeted glutamate-gated chloride channels, as well for non-target species (bees, butterflies). These channels are found in members of the protostome clade, so it can be assumed that the present AOP is applicable to the whole clade. Effect data for ivermectin towards the mortality endpoint exists for mollusks, flatworms, roundworms, ticks, mites, insects, and crustaceans, further confirming the taxonomic applicability of the AOP (Wolstenholme, 2012). Glutamate-gated chloride channels are essential for neuronal and motor function and are present in all developmental stages. Experimental evidence also demonstrates that triggers of the MIE such as ivermectin have demonstrated toxicity on multiple species (Wolstenholme, 2012). Because GluCl channels are not sex specific, it is understood that this AOP would not be limited to a specific sex.
Figure 2: Graphical representation of adverse outcome pathway 113: activation of glutamate-gated chloride channel leading to mortality and decreased population: green indicates molecular initiating event (MIE), orange indicates key event (KE), and red indicates adverse outcome; stars indicate the weight of evidence, where 3 stars indicate high, 2 stars indicate moderate, and 1 star indicates low; red stars indicate the overall weight of evidence of KE relationships (biological plausibility and empirical evidence), and black stars indicate the weight of evidence of the essentiality of KEs. Information on the level of biological organization of the events is found in the dashed boxes above the MIE, KEs, and adverse outcome.
Key Event | Event Description | Level of Evidence | Support for essentiality
MIE | Activaiton, Glutamate-gated chloride channel | High | High
KE1 | Increased, chloride conductance | High | High
KE2 | Hyperpolarization, neuron | High | High
KE3 | N/A, Ataxia, paralyisis, or hyperactivity | High | High
AO1 | Increased Mortality | High | High
AO2 | Decreased, population 1 | High | High

Domain of applicability:
Chemical applicability domain:
Multiple chemicals with the potential to bind and activate GluCl channels are known. The most widely used are macrocyclic lactones, which are products and chemical derivatives of Streptomyces soil microorganisms. Avermectins in commercial use include ivermectin, abamectin, doramectin, eprinomectin, and selamectin.
Taxonomic applicability domain:
The groups of organisms for which this AOP might be relevant are those containing glutamate-gated chloride channels. These channels are found in members of the protostome clade, so it can be assumed that the present AOP is applicable to the whole clade. Effect data for ivermectin towards the mortality endpoint exists for mollusks, flatworms, roundworms, ticks, mites, insects, and crustaceans, further confirming the taxonomic applicability of the AOP (Wolstenholme, 2012)
Life stage and sex applicability domain:
Glutamate-gated chloride channels are essential for neuronal and motor function and are present in all developmental stages. Experimental evidence also demonstrates that triggers of the MIE such as ivermectin have demonstrated toxicity on multiple species (Wolstenholme, 2012). Because GluCl channels are not sex specific, it is understood that this AOP would not be limited to a specific sex.

Essentiality of the key events:
Essentiality of KEs:
To assess the essentiality of the different steps within this AOP, the essential nature of individual upstream key events to the occurrence of downstream events must be demonstrated experimentally. The essentiality of the MIE (Event 760, Activation, glutamate-gated chloride channel) has been demonstrated to be high in multiple experiments such as Pemberton et al., 2001, in which a mutant avr-15, which lacks a functional GluCl-a2 subunit showed no hyperpolarization response when dosed with ivermectin. The essentiality of KE1 (Event 761, Increased Chloride Conductance) and KE2 (Event 763, Hyperpolarization, Neuron) were both assessed to be high, as demonstrated in Cleland, 1996, who utilized the chloride channel blocker picrotoxin. In these experiments, the addition of picrotoxin inhibited the increase in chloride conductance and hyperpolarization effect of ivermectin on C. pagurus neurons. The essentiality of KE3 (Event 764, N/A, Ataxia, Paralysis, or Hyperactivity) was found to be moderate. GluCl channels have been found to be expressed in many different organ systems across a variety of species. Briefly, in the muscle cells of the pharynx in C. elegans, and in neurons that mediate light avoidance in D. melanogaster (Wolstenholme, 2012). The cell-specific mechanism by which ataxia or paralysis is achieved in an individual organism is likely to vary between species, and pathways other than paralysis may be more sensitive. However the compound ivermectin is lethal to both described species, indicating that KE3 is a step in the pathway.
Essentiality of the different steps of AOP 113 has been assessed from the literature. In terms of the MIE, many experiments have been conducted showing that certain drugs like ivermectin, target the glutamate-gated chloride channels of invertebrates through means of dose-response tests. The increased chloride conductance and hyperpolarization events are essential as shown through the clamp tests done by Slimko, et al., 2002 that show the introduction of ivermectin to a virus with glutamate-channel subunits results in an increased conductance and lack of signal response to glutamate with action potentials. Tests looking at immunostaining to locate GluCl subunits (Portillo, et al., 2003) show them present in motor neuron commissures and the pharynx of H. contortus proving the essentiality of ataxia and paralysis in important locations that contribute to the movement of the species. Movement assays that show decreased thrashing (Castro, 2020) as well as increased foraging time (Verdu, et al., 2015) further show the essentiality of paralysis and increased mortality.
Table 2: Summary of the overall weight‐of‐evidence considerations for all key event relationships
KER no. | Upstream event | Relationship | Downstream event | Biological plausibility | Empirical evidence | Overall WoE | Quantitative understanding
1 | Activation, Glutamate-gated chloride channels | Directly leads to | Increased, chloride conductance | High | High | High | High
2 | Increased, chloride conductance | Directly leads to | Hyperpolarization, neurons | High | High | High | High
3 | Hyperpolarization, neurons | Directly leads to | N/A, Ataxia, paralysis, or hyperactivity | High | Moderate | Moderate | Moderate
4 | N/A, Ataxia, paralysis, or hyperactivity | Directly leads to | Increased mortality | Moderate | High | High | High
5 | Increased mortality | Directly leads to | Decreased, population | High | High | High | High
Biological plausibility of KERs:
Biological plausibility relates the known structural or functional relationships between an upstream key event and a downstream key event under normal conditions or unperturbed biology (OECD, 2018). This biological understanding allows for the inference or ability to hypothesize the likely consequences of a biological perturbation elicited by a stressor. The biological plausibility of key event relationship (KER)1 (Relationship 752, Activation, Glutamate-gated chloride channel leads to Increased, Chloride conductance) is considered high. Glutamate-gated chloride channels are ligand-gated ion channels well characterized structurally and functionally, with published three-dimensional crystalline structures of GluCl channel binding to the exogenous ligand ivermectin (Hibbs et al., 2011). The binding and activation of the GluCl channel induces conformational changes and the opening of the central ion channel pore, allowing for chloride ions to diffuse down their electrochemical gradient across the membrane, increasing chloride conductance (Hibbs et al., 2011). It is important to note that so far, an agreement on the structure and conformation transition of the GluCl channel when bound to the conventional ligand glutamate has not been reached (Lynagh et al., 2012).
For KER2 (Relationship 758, Increased, Chloride conductance leads to hyperpolarization, neuron) the biological plausibility is considered high. Functionally, the flow of chloride ions from an increase in chloride conductance across a trans-membrane ion channel will move the membrane potential towards the chloride equilibrium potential. Because this potential is near the resting potential in adult neurons, chloride conductance induces a hyperpolarized state, and limits the ability of excitatory stimuli to depolarize the neuron (Lynagh et al., 2012).
The biological plausibility of KER3 (Relationship 755, Hyperpolarization, neuron leads to N/A, Ataxia, paralysis, or hyperactivity) is found to be high. The inhibition of neuronal signal transmission between interneurons and excitatory motor neurons impairs coordination of voluntary muscle movement and causes loss of movement, increases of both ataxia and paralysis (Kass et al., 1980).
The biological plausibility of KER4 (Relationship 757, N/A, Ataxia, paralysis, or hyperactivity leads to Increased Mortality) is considered moderate. Ataxia and paralysis impair an individual's foraging ability and increase risk of predation, which increases mortality (Verdu et al., 2015).
The biological plausibility of KER5 (Relationship 756, Increased Mortality leads to Decreased, population) is considered high. Increased mortality of individuals reduces the number of individuals causing a decline in overall population.

Weight of evidence:
Empirical evidence of KERs:
The empirical support for the key event relationships in the AOP are overall high as there is direct evidence linking the events. There are many studies that focus on the effect that macrocyclic lactone anthelmintics such as avermectin and ivermectin have on glutamate-gated chloride channels in invertebrates. In C. elegans, Slimko, et al., 2002 and Pemberton, et al., 2001 measured conductance and electroclamp voltage potentials across C. elegans GluCl channels cloned into rat hippocampal neurons to show increased chloride concentrations (KER1) and resulting hyperpolarization (KER 2) upon the addition of ivermectin. Portillo, et al., 2003 showed moderate support that the location of the GluCl genes by motor neuron commissures can infer that hyperpolarization of those neuronal components plays an important role in the downstream event of ataxia or paralysis (KER3). There is direct evidence of ivermectin dosage to decreased movement through thrashing assays (Castro, 2020) as well as looking at increased foraging time (Verdu, et al., 2015). High empirical evidence is assessed for KER4 in studies such as Verdu, et al., which demonstrates that dung beetles exposed to increasing rates of ivermectin had increased rates of ataxia and death. High empirical evidence is assessed for KER5 in studies such as Iwasa et al., 2005, which showed that increased individual mortality due to non-target ivermectin exposure reduced the overall population of larval dung beetles.
Uncertainties, Inconsistencies and Critical Gaps
There are a few uncertainties and critical gaps underlying this AOP. While the mechanism of GluCl channel activation, increased chloride conductance, and hyperpolarization have been thoroughly investigated, KE3, N/A, Ataxia, Paralysis, or Hyperactivity is less clear due to multiple reasons. First, we, the authors of this AOP report, believe N/A to be an error on the part of the initial AOP author. Second, we have not found evidence supporting hyperactivity as a result of GluCl activation, increased chloride conductance, or neuronal hyperpolarization. For these reasons we have written the report as if KE3 Event ID 764 reads as “Ataxia and Paralysis.”
Further uncertainties exist for KE3. GluCl channels are found in many different protostome lineages, including arthropods, nematodes, mollusks and platyhelminths (Lynaugh et al., 2015). However, the location of the GluCl channels within the physiology organisms can differ between organisms. In C. elegans, GluCl channels are expressed highly in the pharynx, the pumping of which is required for feeding and maintaining hydrostatic pressure (Pemberton et al., 2001). In locusts, GluCl channels are expressed in dorsal unpaired median neurons, which innervate flight and leg muscles (Janssen et al., 2007). Many studies describe the location and role of GluCl channels in different species, as well as the mortal effect of Ivermectin on the species. However, the specific mechanism by which ataxia and paralysis of varying organ systems in different species lead to mortality e.g. lack of food, or predation, could vary. For these reasons, the quantitative understanding of KER3 was considered moderate.

Known modulating factors:
Modulating Factor (MF) | Influence or Outcome | KER(s) involved
| |

Quantitative considerations:
Quantitative Understanding:
Quantitative understanding describes whether the magnitude or probability of a downstream key event can be predicted by the magnitude or probability of an upstream key event with known uncertainties (OECD, 2018). The quantitative understanding of KER1 (Relationship 752, Activation, Glutamate-gated chloride channel leads to Increased, Chloride conductance) is considered high, as multiple mathematical models describing the relationship between glutamate binding and chloride conductance have been published (Degani-Katzav, et al., 2016). There are also experiment specific studies reporting the time constant relationship between GluCl channel activation and chloride conductance (Slimko et al., 2002).
The quantitative understanding of KER2 (Relationship 758, Increased, Chloride conductance leads to hyperpolarization, neuron) is considered high, given the well-established mechanism of neuronal signal transmission. Experimental studies report time constant relationships between the MIE and hyperpolarization (Slimko et al., 2002).
The quantitative understanding of KER3 (Relationship 755, Hyperpolarization, neuron leads to N/A, Ataxia, paralysis, or hyperactivity) is considered moderate. Experimental studies such as Verdu et al., 2015, describe the dose dependent response of ivermectin on ataxia.
The quantitative understanding of KER4 (Relationship 757, N/A, Ataxia, paralysis, or hyperactivity leads to Increased Mortality) is considered High. Ataxia and paralysis impair an individual's foraging ability and increase risk of predation, which increases mortality. Experimental studies such as Verdu et al., 2015, describe the dose dependent response of ivermectin on death.
The quantitative understanding of KER5 (Relationship 756, Increased Mortality leads to Decreased, population) is considered high. Increased mortality of individuals reduces the number of individuals causing a decline in overall population.

Potential applications:
Environmental Relevance:
This AOP is considered environmentally relevant because it addresses the lethal endpoints, mortality and population decline, in a large clade, protostomes. Additionally, drug compounds that are known to trigger this AOP, macrocyclic lactones, are used worldwide as anthelmintics, insecticides, and pesticides. The environmental fate and transport of these chemicals are also relevant due to the sensitivity of species to their effects.
The main environmental exposure routes of these drugs are through direct crop spraying as an insecticide, directly through animal or human feces when given as an anti-parasitic, indirectly through feces spreading or washoff of topical products. The effects on nontarget dung insects and dung dispersal is a major concern with ML drugs. Ivermectin, the most extensively studied of the macrocyclic lactone drugs has an efficacy at low concentrations and a long soil half-life. Garric et al., 2007 found the EC5048hr, immobility of ivermectin to Daphnia magna to be 1.2-10.7ng/L in aquatic environments. In dry environments, Halley et al., 1989 found the the LC5028d to be 315mg/kg dry wt for the earthworm Eisenia fetida. Once in the sediment, the half-life of ivermectin was found to be >265 days by Liebig, et al., 2010. Verdu et al., 2015 found that cattle feces contained between 62-98% of inoculated ivermectin. The variety of exposure methods, the amounts of drugs entering the environment, and the sensitivity to exposures of a wide variety of species increase the environmental relevance of this AOP.
Applications of the AOP:
Glutamate-gated chloride channels are the molecular target of macrocyclic lactone anthelmintics, parasiticides, insecticides, and acaricides widely used in human and veterinary medicine (Wolstenholme, 2012). In therapeutic usage, these drugs eliminate unwanted insects and parasites. However, the large clade of protostomes that function in many ecosystem roles are all fatally susceptible to non-target exposure. This supports the need to develop AOPs that can increase knowledge of GluCl channels and protostome invertebrate nervous systems, to better design pragmatic approaches to protecting vulnerable species.
The present AOP can be used to guide the development of in vitro screening of chemicals, and to identify GluCl activators for more in-depth testing. This AOP provides a basis for development of higher throughput assays and tests that can be used to quantify the KEs. For example, there are few if any high-throughput methods for assessing KE1 and KE2 due to their electrical nature at the cellular level. However, there are high throughput methods for assessing KE3 including motility assays, as well as the adverse outcomes. In the near term, this AOP is most applicable to hazard identification and tiered testing. With higher throughput assays, greater confidence in quantitative predictions can be given. The diversity of organ systems and organisms containing GluCls pose a challenge to the quantitative prediction ability of this AOP. Nonetheless, this AOP has the potential to link in vitro molecular events to regulatory endpoints, and improve the safety assessment of GluCl activators, protecting organisms of the diverse phyla protostoma.

References:
References
Cleland, T. A. (1996). Inhibitory glutamate receptor channels. Molecular Neurobiology, 13(2), 97–136. https://doi.org/10.1007/BF02740637
Degani-Katzav, N., Gortler, R., Gorodetzki, L., & Paas, Y. (2016). Subunit stoichiometry and arrangement in a heteromeric glutamate-gated chloride channel. Proceedings of the National Academy of Sciences, 113(5), E644–E653. https://doi.org/10.1073/pnas.1423753113
Garric, J., Vollat, B., Duis, K., Péry, A., Junker, T., Ramil, M., Fink, G., & Ternes, T. A. (2007). Effects of the parasiticide ivermectin on the cladoceran Daphnia magna and the green alga Pseudokirchneriella subcapitata. Chemosphere, 69(6), 903–910. https://doi.org/10.1016/j.chemosphere.2007.05.070
Halley, B. A., Jacob, T. A., & Lu, A. Y. H. (1989). The environmental impact of the use of ivermectin: Environmental effects and fate. Chemosphere, 18(7), 1543–1563. https://doi.org/10.1016/0045-6535(89)90045-3
Hibbs, R. E., & Gouaux, E. (2011). Principles of activation and permeation in an anion-selective Cys-loop receptor. Nature, 474(7349), 54–60. https://doi.org/10.1038/nature10139
Iwasa, M., Nakamura, T., Fukaki, K. & Yamashita, N. Non-target effects of ivermectin on coprophagous insects in Japan. Environ. Entomol. 35, 1485–1492 (2005). https://doi.org/10.1603/0046-225X-34.6.1485
Janssen, D., Derst, C., Buckinx, R., Van den Eynden, J., Rigo, J.-M., & Van Kerkhove, E. (2007). Dorsal Unpaired Median Neurons of Locusta migratoria Express Ivermectin- and Fipronil-Sensitive Glutamate-Gated Chloride Channels. Journal of Neurophysiology, 97(4), 2642–2650. https://doi.org/10.1152/jn.01234.2006
Kass, I. S., Wang, C. C., Walrond, J. P., & Stretton, A. O. (1980). Avermectin B1a, a paralyzing anthelmintic that affects interneurons and inhibitory motoneurons in Ascaris. Proceedings of the National Academy of Sciences of the United States of America, 77(10), 6211–6215.
Liebig, M., Fernandez, Á. A., Blübaum-Gronau, E., Boxall, A., Brinke, M., Carbonell, G., Egeler, P., Fenner, K., Fernandez, C., Fink, G., Garric, J., Halling-Sørensen, B., Knacker, T., Krogh, K. A., Küster, A., Löffler, D., Cots, M. Á. P., Pope, L., Prasse, C., … Duis, K. (2010). Environmental risk assessment of ivermectin: A case study. Integrated Environmental Assessment and Management, 6(S1), 567–587. https://doi.org/10.1002/ieam.96
Lynagh, T., & Lynch, J. (2012). Molecular mechanisms of Cys-loop ion channel receptor modulation by ivermectin. Frontiers in Molecular Neuroscience, 5, 60. https://doi.org/10.3389/fnmol.2012.00060
Pemberton, D. J., Franks, C. J., Walker, R. J., & Holden-Dye, L. (2001). Characterization of Glutamate-Gated Chloride Channels in the Pharynx of Wild-Type and Mutant Caenorhabditis elegansDelineates the Role of the Subunit GluCl-α2 in the Function of the Native Receptor. Molecular Pharmacology, 59(5), 1037–1043. https://doi.org/10.1124/mol.59.5.1037
Rohrer, S. P., & Arena, J. P. (1995). Ivermectin Interactions with Invertebrate Ion Channels. In Molecular Action of Insecticides on Ion Channels (Vol. 591, pp. 264–283). American Chemical Society. https://doi.org/10.1021/bk-1995-0591.ch017
Sanderson, H., Laird, B., Pope, L., Brain, R., Wilson, C., Johnson, D., Bryning, G., Peregrine, A. S., Boxall, A., & Solomon, K. (2007). Assessment of the environmental fate and effects of ivermectin in aquatic mesocosms. Aquatic Toxicology, 85(4), 229–240. https://doi.org/10.1016/j.aquatox.2007.08.011
Slimko, E. M., McKinney, S., Anderson, D. J., Davidson, N., & Lester, H. A. (2002). Selective Electrical Silencing of Mammalian Neurons In Vitro by the Use of Invertebrate Ligand-Gated Chloride Channels. The Journal of Neuroscience, 22(17), 7373. https://doi.org/10.1523/JNEUROSCI.22-17-07373.2002
Timothy, G. G., & Yovany, M. (2012). Macrocyclic Lactone Anthelmintics: Spectrum of Activity and Mechanism of Action. Current Pharmaceutical Biotechnology, 13(6), 866–872.
Verdú, J. R., Cortez, V., Ortiz, A. J., González-Rodríguez, E., Martinez-Pinna, J., Lumaret, J.-P., Lobo, J. M., Numa, C., & Sánchez-Piñero, F. (2015). Low doses of ivermectin cause sensory and locomotor disorders in dung beetles. Scientific Reports, 5(1), 13912. https://doi.org/10.1038/srep13912
Wardhaugh, K. G., & Rodriguez-Menendez, H. (1988). The effects of the antiparasitic drug, ivermectin, on the development and survival of the dung-breeding fly, Orthelia cornicina (F.) and the scarabaeine dung beetles, Copris hispanus L., Bubas bubalus (Oliver) and Onitis belial F. Journal of Applied Entomology, 106(1–5), 381–389. https://doi.org/10.1111/j.1439-0418.1988.tb00607.x
Wolstenholme, A. J. (2012). Glutamate-gated Chloride Channels *. Journal of Biological Chemistry, 287(48), 40232–40238. https://doi.org/10.1074/jbc.R112.406280
Wolstenholme, A. J., Maclean, M. J., Coates, R., McCoy, C. J., & Reaves, B. J. (2016). How do the macrocyclic lactones kill filarial nematode larvae? Invertebrate Neuroscience, 16(3), 7. https://doi.org/10.1007/s10158-016-0190-7